# PUCH ribonuclease complex, slfl-4 variant
Organism: Caenorhabditis elegans
Complex Portal accession: CPX-8569
Also called: Precursor of 21U RNA 5′-end cleavage holoenzyme complex

piRNA precursor endonuclease which processes single-stranded piRNA precursor molecules to define the 5'-end of a new piRNA. This is then bound by a PIWI protein, such as ergo-1 (O61931). PUCH-mediated processing absolutely requires requires a 7-methyl-G cap (m7 G-cap) and an uracil at position three and exhibits a strong preference for an adenine or guanine residue at position 1. The complex interacts with PETISCO (CPX-4306/CPX-4307), a complex that binds to and stabilizes piRNA precursors. This enhances piRNA processing.

Gene Ontology: endoribonuclease complex (GO:1902555); primary piRNA processing (GO:0140990); endoribonuclease activity (GO:0004521)

Components:
tofu-1 (Schlafen-like protein 1, UniProt O17608)
slfl-4 (Schlafen-like protein 4, UniProt O76720)
tofu-2 (Schlafen-like protein 2, UniProt Q19614)

EC: 3.1
Evidence: biological system reconstruction evidence based on inference from background scientific knowledge used in manual assertion (ECO:0005547)
References: PMID 37758951